Pathway: UDP-N-acetyl-alpha-D-glucosamine biosynthesis
Organism: Streptococcus pyogenes serotype M4 (strain MGAS10750)

Class: Nucleotide-sugar biosynthesis

Sub-pathway: N-acetyl-alpha-D-glucosamine 1-phosphate from alpha-D-glucosamine 6-phosphate (route II)
Step 2 of 2: Bifunctional protein GlmU, gene glmU (MGAS10750_Spy0364), UniProt Q1J847, EC 2.7.7.23, 2.3.1.157
  alpha-D-glucosamine 1-phosphate + acetyl-CoA = N-acetyl-alpha-D-glucosamine 1-phosphate + CoA + H(+) [RHEA:13725]
  N-acetyl-alpha-D-glucosamine 1-phosphate + UTP + H(+) = UDP-N-acetyl-alpha-D-glucosamine + diphosphate [RHEA:13509]
  Cofactors: Mg(2+)
  Location: Cytoplasm
  Evidence for the pathway: by sequence model

Sub-pathway: UDP-N-acetyl-alpha-D-glucosamine from N-acetyl-alpha-D-glucosamine 1-phosphate
Step 1 of 1: Bifunctional protein GlmU, gene glmU (MGAS10750_Spy0364), UniProt Q1J847, EC 2.7.7.23, 2.3.1.157
  alpha-D-glucosamine 1-phosphate + acetyl-CoA = N-acetyl-alpha-D-glucosamine 1-phosphate + CoA + H(+) [RHEA:13725]
  N-acetyl-alpha-D-glucosamine 1-phosphate + UTP + H(+) = UDP-N-acetyl-alpha-D-glucosamine + diphosphate [RHEA:13509]
  Cofactors: Mg(2+)
  Location: Cytoplasm
  Function: Catalyzes the last two sequential reactions in the de novo biosynthetic pathway for UDP-N-acetylglucosamine (UDP-GlcNAc). The C-terminal domain catalyzes the transfer of acetyl group from acetyl coenzyme A to glucosamine-1-phosphate (GlcN-1-P) to produce N-acetylglucosamine-1-phosphate (GlcNAc-1-P), which is converted into UDP-GlcNAc by the transfer of uridine 5-monophosphate (from uridine 5-triphosphate), a reaction catalyzed by the N-terminal domain.
  Evidence for the pathway: by sequence model
